L-valine biosynthesis in Lactococcus lactis subsp. cremoris (strain SK11)

Class: Amino-acid biosynthesis

Sub-pathway: L-valine from pyruvate
Step 2 of 4: Ketol-acid reductoisomerase (NADP(+)), gene ilvC (LACR_1309), UniProt Q02YY8, EC 1.1.1.86
  (2R)-2,3-dihydroxy-3-methylbutanoate + NADP(+) = (2S)-2-acetolactate + NADPH + H(+) [RHEA:22068]
  (2R,3R)-2,3-dihydroxy-3-methylpentanoate + NADP(+) = (S)-2-ethyl-2-hydroxy-3-oxobutanoate + NADPH + H(+) [RHEA:13493]
  Cofactors: Mg(2+)
  Evidence for the pathway: by sequence model
Step 3 of 4: Dihydroxy-acid dehydratase, gene ilvD (LACR_1312), UniProt Q02YY5, EC 4.2.1.9
  (2R)-2,3-dihydroxy-3-methylbutanoate => 3-methyl-2-oxobutanoate + H2O [RHEA:24809]
  (2R,3R)-2,3-dihydroxy-3-methylpentanoate => (S)-3-methyl-2-oxopentanoate + H2O [RHEA:27694]
  Cofactors: [2Fe-2S] cluster, Mg(2+)
  Function: Functions in the biosynthesis of branched-chain amino acids. Catalyzes the dehydration of (2R,3R)-2,3-dihydroxy-3-methylpentanoate (2,3-dihydroxy-3-methylvalerate) into 2-oxo-3-methylpentanoate (2-oxo-3-methylvalerate) and of (2R)-2,3-dihydroxy-3-methylbutanoate (2,3-dihydroxyisovalerate) into 2-oxo-3-methylbutanoate (2-oxoisovalerate), the penultimate precursor to L-isoleucine and L-valine, respectively.
  Evidence for the pathway: by sequence model
